2-(morpholin-4-yl)benzo(h)chromen-4-one
Mus musculus, Comparative Toxicogenomics Database, MeSH C479235

Interactions in context:
- PARP1 protein affects the reaction [2-(morpholin-4-yl)benzo(h)chromen-4-one results in decreased activity of PRKDC protein] (PMID 16556909)
- PARP1 protein affects the susceptibility to 2-(morpholin-4-yl)benzo(h)chromen-4-one (PMID 16556909)
- PRKDC protein affects the susceptibility to 2-(morpholin-4-yl)benzo(h)chromen-4-one (PMID 16556909)
